Scnn1g (MGI:MGI:104695)
Organism: Mus musculus
Type: Gene Ontology causal activity model

Annotated activities:
- Scnn1g has WW domain binding [physical interaction: PMID 10212229]
- Scnn1g has WW domain binding; input Nedd4 [physical interaction: PMID 10212229]
- Scnn1g acts causally upstream of or within sodium ion transport [genetic interaction: PMID 16941024]
- Scnn1g has not ligand-gated calcium channel activity [author statement supported by traceable reference: PMID 38123150]
- Scnn1g has sodium channel activity [direct assay: PMID 10409305]
Other statements:
- Scnn1g (contributes to sodium channel activity) [direct assay: PMID 16941024]
- Scnn1g (located in external side of plasma membrane) [direct assay: PMID 17715136]
- Scnn1g (located in membrane (part of metanephros)) [direct assay: PMID 21413931]
- Scnn1g (located in membrane) [direct assay: PMID 10409305]
- Scnn1g (located in membrane) [direct assay: PMID 17715136]
- Scnn1g (part of sodium channel complex) [genetic interaction: PMID 17715136]